Complex: BCHE-KRT1 complex
Species: Homo sapiens
Database: CORUM
Description: Butyrylcholinesterase (BChE), an enzyme existing mainly as a glycosylated soluble tetramer, plays an important role in the metabolism of many drugs. Binding studies revealed that BChE interacts with a number of proteins in the human serum. Pull-down studies showed that probably all detected keratin and the immune system proteins bind non-specifically, while proteins, i.e., ApoA-I, clusterin, vitronectin, and serum albumin, seem to bind more specifically to BChE protein.
Functions: cholinesterase activity
Drugs: Tacrine was withdrawn from the market in 2013 due to its hepatotoxicity (PMID: 31311169).
Cell line: human blood serum
Purification: coimmunoprecipitation; mass spectrometry studies of complexes; pull down; western blot
Reference: PMID 34639003

Subunits (2):
- BCHE (butyrylcholinesterase): Cholinesterase
- KRT1 (keratin 1): Keratin, type II cytoskeletal 1
